iIS312_Amastigote: *Purine Metabolism
Organism: Trypanosoma cruzi Dm28c
53 reactions and 45 genes.

reaction | equation | compartment | EC | gene rule | PMID
RNDR1_n: Ribonucleoside-diphosphate reductase, nuclear (tryparedoxin) | ADP + Reduced tryparedoxin -> DADP + H2O + Oxidized tryparedoxin | nucleus | 1.17.4.1 | TCDM_04552 or TCDM_08240 | -
NDPK8n: Nucleoside-diphosphate kinase (ATP:dADP), nuclear | ATP + DADP <-> ADP + DATP | nucleus | 2.7.4.6 | TCDM_00105 or TCDM_02792 | -
ADSS: Adenylosuccinate synthase | L-Aspartate + GTP + IMP -> N6-(1,2-Dicarboxyethyl)-AMP + GDP + 2 H+ + Phosphate | cytosol | 6.3.4.4 | TCDM_08690 | - Closed in the default model.
ADSL1r: Adenylsuccinate lyase | N6-(1,2-Dicarboxyethyl)-AMP -> AMP C10H12N5O7P + Fumarate | cytosol | 4.3.2.2 | TCDM_07701 | - Closed in the default model.
ADNK1: Adenosine kinase | Adenosine + ATP C10H12N5O13P3 <-> ADP C10H12N5O10P2 + AMP C10H12N5O7P + H+ | cytosol | 2.7.1.74, 2.7.1.20 | TCDM_01513 or TCDM_02507 | -
ADNK1g: Adenosine kinase | Adenosine + ATP C10H12N5O13P3 <-> ADP C10H12N5O10P2 + AMP C10H12N5O7P + H+ | peroxisome/glyoxysome | - | TCDM_01513 or TCDM_02508 | -
ADNK1m: Adenosine kinase, mitochondria | Adenosine + ATP C10H12N5O13P3 <-> ADP C10H12N5O10P2 + AMP + H+ | mitochondria | 2.7.1.74, 2.7.1.20 | TCDM_01513 or TCDM_02509 | -
ADNK1er: Adenosine kinase | Adenosine + ATP <-> ADP + AMP + H+ | endoplasmic reticulum | - | TCDM_01513 or TCDM_02510 | -
DADNK: Deoxyadenosine kinase | ATP C10H12N5O13P3 + Deoxyadenosine -> ADP C10H12N5O10P2 + DAMP + H+ | cytosol | 2.7.1.74, 2.7.1.145, 2.7.1.76 | - | -
ADK1: Adenylate kinase | AMP C10H12N5O7P + ATP C10H12N5O13P3 <-> 2 ADP C10H12N5O10P2 | cytosol | 2.7.4.3 | TCDM_03235 or TCDM_04158 or TCDM_08877 or TCDM_13770 or TCDM_13973 or TCDM_14420 | -
ADK1m: Adenylate kinase  mitochondrial | AMP + ATP C10H12N5O13P3 <-> 2 ADP C10H12N5O10P2 | mitochondria | 2.7.4.3 | TCDM_03235 or TCDM_04158 or TCDM_08877 or TCDM_13770 or TCDM_13973 or TCDM_14420 | -
ADSL2r: Adenylosuccinate lyase | (S)-2-[5-Amino-1-(5-phospho-D-ribosyl)imidazole-4-carboxamido]succinate -> 5-Amino-1-(5-Phospho-D-ribosyl)imidazole-4-carboxamide + Fumarate | cytosol | 4.3.2.2 | TCDM_07701 | - Closed in the default model.
ADPT2_1: 1-(5'-Phosphoribosyl)-5-amino-4-imidazolecarboxamide:pyrophosphate phosphoribosyltransferase | 5-Amino-1-(5-Phospho-D-ribosyl)imidazole-4-carboxamide + Diphosphate <-> 5 Amino 4 imidazolecarboxyamide + 5-Phospho-alpha-D-ribose 1-diphosphate | cytosol | - | TCDM_01381 or TCDM_01382 | -
ADPT: Adenine phosphoribosyltransferase | Adenine + 5-Phospho-alpha-D-ribose 1-diphosphate <-> AMP C10H12N5O7P + Diphosphate | cytosol | 2.4.2.8, 2.4.2.7 | TCDM_01381 or TCDM_01382 | -
GUAPRT: Guanine phosphoribosyltransferase | Guanine + 5-Phospho-alpha-D-ribose 1-diphosphate <-> GMP + Diphosphate | cytosol | 2.4.2.8, 2.4.2.7, 2.4.2.22 | TCDM_01381 or TCDM_01382 | -
GK1: Guanylate kinase (GMP:ATP) | ATP C10H12N5O13P3 + GMP <-> ADP C10H12N5O10P2 + GDP | cytosol | 2.7.4.8 | TCDM_04894 or TCDM_06585 | -
AMPDg: Adenosine monophosphate deaminase | AMP C10H12N5O7P + H2O <-> IMP + Ammonia | peroxisome/glyoxysome | - | TCDM_06911 or TCDM_06912 or TCDM_07353 or TCDM_07809 or TCDM_07810 or TCDM_08771 | -
IMPDg: IMP dehydrogenase, glycosome | H2O + IMP + NAD+ -> H+ + NADH + Xanthosine 5'-phosphate | peroxisome/glyoxysome | - | TCDM_09871 | -
PRPPS_copy2: Phosphoribosylpyrophosphate synthetase | ATP C10H12N5O13P3 + Alpha-D-Ribose 5-phosphate -> AMP C10H12N5O7P + H+ + 5-Phospho-alpha-D-ribose 1-diphosphate | cytosol | 2.7.6.1 | TCDM_01624 or TCDM_02935 or TCDM_04347 or TCDM_07491 | -
PRPPSig: Phosphoribosylpyrophosphate synthetase | ATP C10H12N5O13P3 + Alpha-D-Ribose 5-phosphate -> AMP C10H12N5O7P + H+ + 5-Phospho-alpha-D-ribose 1-diphosphate | peroxisome/glyoxysome | - | TCDM_01624 or TCDM_02935 or TCDM_04347 or TCDM_07491 | -
HXPRTg: Hypoxanthine phosphoribosyltransferase (Hypoxanthine) | Hypoxanthine + 5-Phospho-alpha-D-ribose 1-diphosphate -> IMP + Diphosphate | peroxisome/glyoxysome | - | TCDM_05590 | - Closed in the default model.
NDPK1: Nucleoside-diphosphate kinase (ATP:GDP) | ATP C10H12N5O13P3 + GDP <-> ADP C10H12N5O10P2 + GTP | cytosol | 2.7.4.6 | TCDM_00105 or TCDM_02792 | -
NDPK2: Nucleoside-diphosphate kinase (ATP:UDP) | ATP C10H12N5O13P3 + UDP <-> ADP C10H12N5O10P2 + UTP | cytosol | 2.7.4.6 | TCDM_00105 or TCDM_02792 | -
NDPK3: Nucleoside-diphosphate kinase (ATP:CDP) | ATP C10H12N5O13P3 + CDP <-> ADP C10H12N5O10P2 + CTP | cytosol | 2.7.4.6 | TCDM_00105 or TCDM_02792 | -
NDPK4: Nucleoside-diphosphate kinase (ATP:dTDP) | ATP C10H12N5O13P3 + DTDP <-> ADP C10H12N5O10P2 + DTTP | cytosol | 2.7.4.6 | TCDM_00105 or TCDM_02792 | -
NDPK6: Nucleoside-diphosphate kinase (ATP:dUDP) | ATP C10H12N5O13P3 + DUDP <-> ADP C10H12N5O10P2 + DUTP | cytosol | 2.7.4.6 | TCDM_00105 or TCDM_02792 | -
NDPK7: Nucleoside-diphosphate kinase (ATP:dCDP) | ATP C10H12N5O13P3 + DCDP <-> ADP C10H12N5O10P2 + DCTP | cytosol | 2.7.4.6 | TCDM_00105 or TCDM_02792 | -
NDPK8: Nucleoside-diphosphate kinase (ATP:dADP) | ATP C10H12N5O13P3 + DADP <-> ADP C10H12N5O10P2 + DATP | cytosol | 2.7.4.6 | TCDM_00105 or TCDM_02792 | -
NDPK9: Nucleoside diphosphate kinase  ATPIDP | ATP C10H12N5O13P3 + IDP <-> ADP C10H12N5O10P2 + ITP | cytosol | 2.7.4.6 | TCDM_00105 or TCDM_02792 | -
NDPK10_1: Nucleoside-diphophate kinase (ATP:IDP) | ATP C10H12N5O13P3 + DIDP; 2'-deoxyinosine-5'-diphosphate(3-) + H+ <-> ADP C10H12N5O10P2 + DITP(4-) | cytosol | - | TCDM_00105 or TCDM_02792 | -
ADNCYC: Adenylate cyclase | ATP C10H12N5O13P3 -> CAMP + Diphosphate | cytosol | 4.6.1.1 | TCDM_04492 or TCDM_05518 or TCDM_06651 or TCDM_06652 or TCDM_06674 or TCDM_11064 or TCDM_13070 | -
GK1er: Guanylate kinase (GMP:ATP) | ATP + GMP <-> ADP + GDP | endoplasmic reticulum | - | TCDM_04894 or TCDM_06585 | -
DGK1: Deoxyguanylate kinase (dGMP:ATP) | ATP C10H12N5O13P3 + DGMP <-> ADP C10H12N5O10P2 + DGDP | cytosol | 2.7.4.13, 2.7.4.12, 2.7.4.8 | TCDM_04894 or TCDM_06585 | -
NDPK5: Nucleoside-diphosphate kinase (ATP:dGDP) | ATP C10H12N5O13P3 + DGDP <-> ADP C10H12N5O10P2 + DGTP | cytosol | 2.7.4.6 | TCDM_00105 or TCDM_02792 | -
DGK1er: Deoxyguanylate kinase (dGMP:ATP) | ATP + DGMP <-> ADP + DGDP | endoplasmic reticulum | - | TCDM_04894 or TCDM_06585 | -
GMPS2: GMP synthase | ATP C10H12N5O13P3 + L-Glutamine + H2O + Xanthosine 5'-phosphate -> AMP C10H12N5O7P + L-Glutamate + GMP + 2 H+ + Diphosphate | cytosol | 6.3.5.2 | TCDM_06857 | -
NDPK1n: Nucleoside-diphosphate kinase (ATP:GDP), nuclear | ATP + GDP <-> ADP + GTP | nucleus | 2.7.4.6 | TCDM_00105 or TCDM_02792 | -
NDPK2n: Nucleoside-diphosphate kinase (ATP:UDP), nuclear | ATP + UDP <-> ADP + UTP | nucleus | 2.7.4.6 | TCDM_00105 or TCDM_02792 | -
NDPK3n: Nucleoside-diphosphate kinase (ATP:CDP),nuclear | ATP + CDP <-> ADP + CTP | nucleus | 2.7.4.6 | TCDM_00105 or TCDM_02792 | -
NDPK4n: Nucleoside-diphosphate kinase (ATP:dTDP), nuclear | ATP + DTDP <-> ADP + DTTP | nucleus | 2.7.4.6 | TCDM_00105 or TCDM_02792 | -
NDPK9n: Nucleoside-diphosphate kinase (ATP:IDP), nuclear | ATP + IDP <-> ADP + ITP | nucleus | 2.7.4.6 | TCDM_00105 or TCDM_02792 | -
NDPKn10: Nucleoside-diphophate kinase (ATP:IDP) | ATP + DIDP; 2'-deoxyinosine-5'-diphosphate(3-) + H+ <-> ADP + DITP(4-) | nucleus | - | TCDM_00105 or TCDM_02792 | -
ADNUC: Adenosine hydrolase | Adenosine + H2O -> Adenine + D-Ribose | cytosol | 3.2.2.8, 3.2.2.7, 3.2.2.1 | TCDM_00313 | -
GNNUC: Ribosylpyrimidine nucleosidase | Guanosine + H2O -> Guanine + D-Ribose | cytosol | 3.2.2.8, 3.2.2.1 | TCDM_00313 | -
GUAD: Guanine deaminase | Guanine + H2O + H+ -> Ammonium + Xanthine | cytosol | 3.5.4.3 | TCDM_04261 | -
INSH: Inosine hydrolase | H2O + Inosine -> Hypoxanthine + D-Ribose | cytosol | 3.2.2.8, 3.2.2.2, 3.2.2.1 | TCDM_00313 | -
XTSNH: Xanthosine hydrolase | H2O + Xanthosine -> D-Ribose + Xanthine | cytosol | 3.2.2.1 | TCDM_00313 | -
RNDR2_n: Ribonucleoside-diphosphate reductase (GDP), nuclear (tryparedoxin) | GDP + Reduced tryparedoxin -> DGDP + H2O + Oxidized tryparedoxin | nucleus | 1.17.4.1 | TCDM_04552 or TCDM_08240 | -
NDPK5n: Nucleoside-diphosphate kinase (ATP:dGDP), nuclear | ATP + DGDP <-> ADP + DGTP | nucleus | 2.7.4.6 | TCDM_00105 or TCDM_02792 | -
RNDR3_n: Ribonucleoside-diphosphate reductase (CDP), nuclear (tryparedoxin) | CDP + Reduced tryparedoxin -> DCDP + H2O + Oxidized tryparedoxin | nucleus | 1.17.4.1 | TCDM_04552 or TCDM_08241 | -
NDPK7n: Nucleoside-diphosphate kinase (ATP:dCDP), nuclear | ATP + DCDP <-> ADP + DCTP | nucleus | 2.7.4.6 | TCDM_00105 or TCDM_02792 | -
RNDR4_n: Ribonucleoside-diphosphate reductase (UDP), nuclear (tryparedoxin) | Reduced tryparedoxin + UDP -> DUDP + H2O + Oxidized tryparedoxin | nucleus | 1.17.4.1 | TCDM_04552 or TCDM_08242 | -
NDPK6n: Nucleoside-diphosphate kinase (ATP:dUDP), nuclear | ATP + DUDP <-> ADP + DUTP | nucleus | 2.7.4.6 | TCDM_00105 or TCDM_02792 | -

Genes: TCDM_01381, TCDM_01382, TCDM_04552, TCDM_08240, TCDM_08690, TCDM_01513, TCDM_02507, TCDM_02508, TCDM_02509, TCDM_02510, TCDM_05590, TCDM_03235, TCDM_04158, TCDM_08877, TCDM_13770, TCDM_13973, TCDM_14420, TCDM_07701, TCDM_09871, TCDM_06911, TCDM_06912, TCDM_07353, TCDM_07809, TCDM_07810, TCDM_08771, TCDM_01624, TCDM_02935, TCDM_04347, TCDM_07491, TCDM_00105, TCDM_02792, TCDM_04492, TCDM_05518, TCDM_06651, TCDM_06652, TCDM_06674, TCDM_11064, TCDM_13070, TCDM_04894, TCDM_06585, TCDM_06857, TCDM_04261, TCDM_00313, TCDM_08241, TCDM_08242